# Ganglioside Ac-O-9-GT3(d20:0)

SwissLipids class SLM:000758625.
Synonyms: alpha-N-acetyl-9-O-acetylneuraminosyl-(2->8)-N-acetyl-alpha-neuraminosyl-(2->8)-N-acetyl-alpha-neuraminosyl-(2->3)-beta-D-galactosyl-(1->4)-beta-D-glucosyl-(1<->1')-ceramide(d20:0)(3-)
Parent class: alpha-N-acetyl-9-O-acetylneuraminosyl-(2->8)-N-acetyl-alpha-neuraminosyl-(2->8)-N-acetyl-alpha-neuraminosyl-(2->3)-beta-D-galactosyl-(1->4)-beta-D-glucosyl-(11')-ceramide(3-)
Formula: C68H112N4O38R
SMILES: O([C@@H]1[C@H]([C@H](O[C@@H]2[C@H](O[C@@H](OC[C@@H]([C@@H](CCCCCCCCCCCCCCCCC)O)NC(=O)*)[C@@H]([C@H]2O)O)CO)O[C@@H]([C@@H]1O)CO)O)[C@]3(O[C@]([C@@H]([C@H](C3)O)NC(C)=O)([C@@H]([C@H](O[C@]4(O[C@]([C@@H]([C@H](C4)O)NC(C)=O)([C@@H]([C@@H](CO)O[C@]5(O[C@]([C@@H]([C@H](C5)O)NC(C)=O)([C@@H]([C@@H](COC(C)=O)O)O)[H])C(=O)[O-])O)[H])C(=O)[O-])CO)O)[H])C([O-])=O
ChEBI: CHEBI:142353
Lipid structures in the class: 85